Organism: Homo sapiens
Category: Protein Pathway

Summary
Protein synthesis is an essential life process that builds the important large amino acid macromolecules that function as enzymes, antibodies, and cellular structural components. Although synthesis begins with the transcription of DNA into RNA, this pathway depicts the reactions that occur during translation. Transcribed messenger RNA (mRNA), which contains the genetic code to direct protein synthesis, is transported out of the nucleus and becomes bound to ribosomes in the cytoplasm or endoplasmic reticulum. The amino acids required to assemble polypeptide chains are delivered to the ribosomes using transfer RNA (tRNA). Each tRNA molecule has both a binding site for a specific amino acid and a three-nucleotide sequence called the anticodon that forms three complementary base pairs with an mRNA codon. Charging or loading the appropriate amino acid onto its tRNA is carried out by an aminoacyl-tRNA synthetase (aaRS or ARS), also called tRNA-ligase. This enzyme catalyzes the esterification of an amino acid to one of all its compatible tRNAs to form an aminoacyl-tRNA. Each of the twenty amino acids has a corresponding aa-tRNA made by a specific aminoacyl-tRNA synthetase. Ribosomes match the anticodons of the charged tRNA molecules with successive codons of the mRNA. After a match is found, the ribosome transfers the amino acid from the matching tRNA onto the growing peptide chain via a reaction termed peptide condensation, and the tRNAs, no longer carrying amino acids, are released.

Reactions and transport
1. L-Aspartic acid + Adenosine triphosphate + tRNA(Asp) <=> Adenosine monophosphate + L-Aspartyl-tRNA(Asp) + Pyrophosphate; catalysed by Aspartate--tRNA ligase, cytoplasmic (DARS1); EC 6.1.1.12; in Cytoplasm
2. Large 60S Ribosomal Subunit (Homo sapiens)_Small 40S Ribosomal Subunit (Homo sapiens)_mRNA (RPL28, RPL23, RPL37A, RPL10, RPLP2, RPL27, RPL30, RPL13, RPL36A, RPL17, RPLP0, RPL11, RPL29, RPL6, RPL23A, RPL12, RPL4, RPL41, RPL8, RPL19, RPL14, RPL35A, RPL10A, RPL13A, RPL38, RPL5, RPL7, RPL15, RPL3, RPLP1, RPL31, RPL34, RPL26, RPL18, RPL37, RPL9, RPL18A, RPL22, RPL36, RPL24, UBA52, RPL35, RPL32, RPL21, RPL7A, RPL27A, RPL39, RACK1, RPS6, RPS8, RPS20, RPS27, FAU, RPS11, RPS23, RPS29, RPS15A, RPS17, RPS26, RPS3, RPS14, RPS12, RPS19, RPSA, RPS24, RPS4X, RPS7, RPS16, RPS28, RPS15, RPS9, RPS10, RPS21, RPS13, RPS3A, RPS18, RPS5, RPS2, RPS25) + L-Aspartyl-tRNA(Asp) => L-Aspartyl-tRNA(Asp)_Large 60S Ribosomal Subunit (Homo sapiens)_Small 40S Ribosomal Subunit (Homo sapiens)_mRNA (RPL28, RPL23, RPL37A, RPL10, RPLP2, RPL27, RPL30, RPL13, RPL36A, RPL17, RPLP0, RPL11, RPL29, RPL6, RPL23A, RPL12, RPL4, RPL41, RPL8, RPL19, RPL14, RPL35A, RPL10A, RPL13A, RPL38, RPL5, RPL7, RPL15, RPL3, RPLP1, RPL31, RPL34, RPL26, RPL18, RPL37, RPL9, RPL18A, RPL22, RPL36, RPL24, UBA52, RPL35, RPL32, RPL21, RPL7A, RPL27A, RPL39, RACK1, RPS6, RPS8, RPS20, RPS27, FAU, RPS11, RPS23, RPS29, RPS15A, RPS17, RPS26, RPS3, RPS14, RPS12, RPS19, RPSA, RPS24, RPS4X, RPS7, RPS16, RPS28, RPS15, RPS9, RPS10, RPS21, RPS13, RPS3A, RPS18, RPS5, RPS2, RPS25); in Cytoplasm

Linked pathways
Aspartate Metabolism (SMP0000067) via L-Aspartic acid

Proteins
60S ribosomal protein L10 (RPL10, P27635); 60S ribosomal protein L10a (RPL10A, P62906); 60S ribosomal protein L11 (RPL11, P62913); 60S ribosomal protein L12 (RPL12, P30050); 60S ribosomal protein L13 (RPL13, P26373); 60S ribosomal protein L13a (RPL13A, P40429); 60S ribosomal protein L14 (RPL14, P50914); 60S ribosomal protein L15 (RPL15, P61313); 60S ribosomal protein L17 (RPL17, P18621); 60S ribosomal protein L18 (RPL18, Q07020); 60S ribosomal protein L18a (RPL18A, Q02543); 60S ribosomal protein L19 (RPL19, P84098); 60S ribosomal protein L21 (RPL21, P46778); 60S ribosomal protein L23 (RPL23, P62829); 60S ribosomal protein L23a (RPL23A, P62750); 60S ribosomal protein L24 (RPL24, P83731); 60S ribosomal protein L26 (RPL26, P61254); 60S ribosomal protein L27 (RPL27, P61353); 60S ribosomal protein L27a (RPL27A, P46776); 60S ribosomal protein L28 (RPL28, P46779); 60S ribosomal protein L3 (RPL3, P39023); 60S ribosomal protein L30 (RPL30, P62888); 60S ribosomal protein L31 (RPL31, P62899); 60S ribosomal protein L32 (RPL32, P62910); 60S ribosomal protein L34 (RPL34, P49207); 60S ribosomal protein L35 (RPL35, P42766); 60S ribosomal protein L41 (RPL41, P62945); 60S ribosomal protein L5 (RPL5, P46777); 60S ribosomal protein L6 (RPL6, Q02878); 60S ribosomal protein L35a (RPL35A, P18077); 60S ribosomal protein L36 (RPL36, Q9Y3U8); 60S ribosomal protein L36a (RPL36A, P83881); 60S ribosomal protein L37 (RPL37, P61927); 60S ribosomal protein L37a (RPL37A, P61513); 60S ribosomal protein L38 (RPL38, P63173); 60S ribosomal protein L39 (RPL39, P62891); 60S ribosomal protein L4 (RPL4, P36578); Ubiquitin-60S ribosomal protein L40 (UBA52, P62987); 60S ribosomal protein L7 (RPL7, P18124); 60S ribosomal protein L7a (RPL7A, P62424); 60S ribosomal protein L8 (RPL8, P62917); 60S ribosomal protein L9 (RPL9, P32969); 60S acidic ribosomal protein P0 (RPLP0, P05388); 60S acidic ribosomal protein P1 (RPLP1, P05386); 60S acidic ribosomal protein P2 (RPLP2, P05387); Aspartate--tRNA ligase, cytoplasmic (DARS1, P14868); 40S ribosomal protein S13 (RPS13, P62277); 40S ribosomal protein S12 (RPS12, P25398); 40S ribosomal protein S11 (RPS11, P62280); 40S ribosomal protein S10 (RPS10, P46783); 40S ribosomal protein S30 (FAU, P62861); 40S ribosomal protein S16 (RPS16, P62249); 40S ribosomal protein S15a (RPS15A, P62244); 40S ribosomal protein S15 (RPS15, P62841); 40S ribosomal protein S14 (RPS14, P62263); 40S ribosomal protein S23 (RPS23, P62266); 40S ribosomal protein S27 (RPS27, P42677); 40S ribosomal protein S21 (RPS21, P63220); 40S ribosomal protein S20 (RPS20, P60866); 40S ribosomal protein S2 (RPS2, P15880); 40S ribosomal protein S19 (RPS19, P39019); 40S ribosomal protein S18 (RPS18, P62269); 40S ribosomal protein S17 (RPS17, P08708); 40S ribosomal protein S26 (RPS26, P62854); 40S ribosomal protein S25 (RPS25, P62851); 40S ribosomal protein S24 (RPS24, P62847); 40S ribosomal protein S6 (RPS6, P62753); 40S ribosomal protein S5 (RPS5, P46782); Receptor of activated protein C kinase 1 (RACK1, P63244); 40S ribosomal protein S4, X isoform (RPS4X, P62701); 40S ribosomal protein S3a (RPS3A, P61247); 40S ribosomal protein S3 (RPS3, P23396); 40S ribosomal protein S29 (RPS29, P62273); 40S ribosomal protein S28 (RPS28, P62857); 60S ribosomal protein L29 (RPL29, P47914); 60S ribosomal protein L22 (RPL22, P35268); 40S ribosomal protein S8 (RPS8, P62241); 40S ribosomal protein S7 (RPS7, P62081); 40S ribosomal protein SA (RPSA, P08865); 40S ribosomal protein S9 (RPS9, P46781)

Metabolites
Adenosine monophosphate; Adenosine triphosphate; L-Aspartic acid; Pyrophosphate

References
PMID 12962325, PMID 8706699, PMID 15461802, PMID 14702039, PMID 10591208, PMID 8268230, PMID 11875025, PMID 7772601

Pathway: Protein Synthesis: Aspartic Acid (SMP0111858, PW112916)